Organism: Homo sapiens
Source: PhosphoSitePlus regulatory sites

Modified sites with a known effect (3):
- K79 acetylation: QTALALAkGKFGRVD | domain adh_short | function: enzymatic activity, inhibited | process: cell growth, inhibited | protein binding: RG9MTD1 (disrupted) | note: formation of mt-tRNA splicing complex, regulated mitochondrial function, les cell resistance to stress and cell growth ; mt-tRNA splicing complex | PMID 32703935; 32956445
- K99 acetylation: AGIAVASkTYNLKKG | domain adh_short | function: enzymatic activity, inhibited | process: cell growth, inhibited | protein binding: RG9MTD1 (disrupted) | note: formation of mt-tRNA splicing complex, regulated mitochondrial function, les cell resistance to stress and cell growth ; mt-tRNA splicing complex | PMID 32703935; 32956445
- K105 acetylation: SKTYNLKkGQTHTLE | domain adh_short | function: enzymatic activity, inhibited | process: cell growth, inhibited | protein binding: RG9MTD1 (disrupted) | note: formation of mt-tRNA splicing complex, regulated mitochondrial function, les cell resistance to stress and cell growth ; mt-tRNA splicing complex | PMID 32703935; 32956445

Protein: HSD17B10 (hydroxysteroid 17-beta dehydrogenase 10)
Protein type: Amino Acid Metabolism - valine, leucine and isoleucine degradation; EC 1.1.1.178; EC 1.1.1.35; EC 1.1.1.51; Mitochondrial; Oxidoreductase
UniProt: Q99714
